MNXR181559: alcohol dehydrogenase [NAD(P)+]

Reaction: NADH (MNXM10) + dehydroabietadienal (MNXM734770) = abieta-7,13-dien-18-ol (MNXM731892) + NAD(+) (MNXM8)
Not balanced or not checked.
EC numbers: 1.1.1.71 (alcohol dehydrogenase [NAD(P)(+)])

The same reaction in each source database:
- ModelSEED rxn36233 (alcohol dehydrogenase [NAD(P)+]; ALCOHOL-DEHYDROGENASE-NADP+-RXN.c.metaexp.CPD-8691_CPD-8724_NAD_NADH; alcohol dehydrogenase [NAD(P)]; alcohol:NAD(P)+ oxidoreductase; aldehyde reductase (NADPH/NADH); retinal reductase): NAD + Abietol = NADH + 3 H+ + dehydroabietadienal
